MNXR185058: reaction in the MetaNetX namespace

Reaction: (31R)-8-ethyl-12-methylbacteriochlorophyllide c + (2E,6E)-farnesyl diphosphate = (31R)-8-ethyl-12-methylbacteriochlorophyll c + diphosphate
Not balanced or not checked.

The same reaction in each source database:
- ModelSEED rxn43281: Farnesyldiphosphate + (31R)-8-ethyl-12-methylbacteriochlorophyllide c = PPi + (31R)-8-ethyl-12-methylbacteriochlorophyll c
